Target: ZNF331
Organism: Homo sapiens
Identifier: Q9NQX6
Protein name: Zinc finger protein 331

Regulation collected from pathway and interaction resources:
E2F4 (Transcription factor E2F4) regulates transcription of ZNF331 [HTRIdb, PAZAR, ReMap, DoRothEA confidence B; PMID 17531812]
Transcription factors without a cited paper, each regulates transcription of ZNF331: STAT1 [KEGG, PAZAR, DoRothEA confidence A]
Binding partners, no direction known: IPO8 [HINT, IntAct; PMID 26496610, 33961781]

Intercellular roles and location: intracellular